Enzyme: PIM2
Organism: Homo sapiens
Modification: phosphorylation
Protein name: Serine/threonine-protein kinase pim-2

Substrates and sites (the sources may list a subunit or partner of the modifying enzyme):
1. BAD: Ser75 [HPRD, KEA, PhosphoSite, REACH, RLIMS-P, SIGNOR, Sparser, phosphoELM; PMID 16403219, 10521512, 10837486, 10880354, 12897128, 15037618, 15226424, 15972258, 9381178, 23988451, 24505470, 26643319, 28064305]; Ser99 [HPRD, KEA, PhosphoSite, SIGNOR, phosphoELM; PMID 18669648, 19664994, 9381178, 9651683, 11020382, 11577096, 15037618, 16044149, 16403219]; Ser118 [HPRD, KEA, PhosphoSite, RLIMS-P, SIGNOR, phosphoELM; PMID 10837486, 10949026, 18669648, 18707149, 20166139, 16403219, 10837473]
2. CDKN1A: Thr145 [HPRD, PhosphoSite, REACH, RLIMS-P, SIGNOR, Sparser, phosphoELM; PMID 20307683]; Ser146 [HPRD, PhosphoSite, phosphoELM]
3. FBP1: Ser144 [PhosphoSite, Sparser; PMID 32754266, 33931981]
4. HK2: Thr473 [PhosphoSite, REACH, Sparser; PMID 29985480, 33854618, 33946854]
5. HSF1: Thr120 [PhosphoSite, REACH, Sparser; PMID 32408596]
6. IRS1: Ser1101 [PhosphoSite]
7. MYC: Ser293 [PhosphoSite]
8. PFKFB3: Ser478 [PhosphoSite, SIGNOR, Sparser; PMID 33931981]
9. PKM: Thr454 [PhosphoSite, REACH, RLIMS-P, SIGNOR, Sparser; PMID 24142698, 25064846, 26959741, 27045080, 29262861, 30087897]
10. PRKAA1: Ser467 [PhosphoSite, SIGNOR; PMID 31358902]
11. PSMD2: Ser361 [PhosphoSite, SIGNOR; PMID 31843888]
12. STAT5B: Ser731 [PhosphoSite]